Ivospemin (USAN/INN)
KEGG drug D12414

[Properties]
Formula: C16H38N4O2
Exact mass: 318.2995
Mol weight: 318.50

[Efficacy]
Antineoplastic

[Comment]
Spermine analogue
Treatment of pancreatic cancer
Chemical structure group: DG03237

[Cross-references]
CAS: 748119-79-1
PubChem: 497620827
